Regulon: ZCF35 regulon
Species: Candida albicans SC5314
Database: YEASTRACT+
Systematic name: C3_05910W_A
Product: Zcf35p
Targets: 1 genes: 0 with DNA binding evidence, 1 with expression evidence, 0 with both
Sign: positive means that the factor raises the gene's expression

GFP - wt vs TF mutant (indirect evidence; PMID 28953977). Strain SC5314. Condition: Control, YPD, 30.C. Genes positively regulated (1):
FLU1
